FMN regulon
Shewanella baltica OS155, RegPrecise 3

Biological process: Riboflavin biosynthesis
Effector: Flavin mononucleotide
Regulator family: RF00050
Regulog: FMN - Shewanellaceae
Regulator type: RNA regulatory element
Size: 1 genes in 1 operons
Method: comparative genomics reconstruction; positions are relative to the first gene's start codon

Regulated operons:
Operon ribB
  Element: CAAATTCTCAGGGCG... at -420 (score 52.6)
  ribB (Sbal_4219): 3,4-dihydroxy-2-butanone 4-phosphate synthase
